Reaction: Xanthine + tRNA guanine <-> Guanine + tRNA xanthine (SABIO-RK)
MetaNetX Reaction: MNXR133465

Escherichia coli: tRNA-guanine transglycosylase (EC 2.4.2.29), tgt (P0A847). Source: Role of Aspartate 143 in Escherichia coli tRNA-Guanine Transglycosylase: Alteration of Heterocyclic Substrate Specificity (PMID 16401090).
  - Xanthine + tRNA guanine => Guanine + tRNA xanthine
  - Xanthine + tRNA guanine => tRNA xanthine + Guanine
  - tRNA guanine + Xanthine => tRNA xanthine + Guanine; rate law Michaelis-Menten; recombinant; pH 7.3, 37 °C; kcat 6.9e-05 ± 3e-06 s^-1, concentration(tRNA guanine) 2e-05 M, Km(Xanthine) 0.000224 ± 2.8e-05 M, concentration(Xanthine) 1e-05 to 0.0015 M, kcat/Km(Xanthine) 0.31 ± 0.04 M^-1 s^-1, concentration(unknown compound) 1e-07 M